Regulon: REP1 regulon
Species: Candida albicans SC5314
Database: YEASTRACT+
Systematic name: CR_00140W_A
Product: Rep1p
Targets: 3 genes: 2 with DNA binding evidence, 1 with expression evidence, 0 with both
Sign: positive means that the factor raises the gene's expression

ChIP (direct evidence; PMID 27694804). Strain SC5314. Condition: Growth in SC medium, 30.C. Genes bound (2):
DAC1, NAG1

ChIP (direct evidence; PMID 27694804). Strain SC5314. Condition: Growth in SC medium with GlcNAc, 30.C. Genes bound (2):
DAC1, NAG1

Northern blot - wt vs TF mutant (indirect evidence; PMID 19527793). Strain SC5314. Condition: SD growth, 35.C, 0.5 mg/L 4-NQO during 1h. Genes negatively regulated (1):
MDR1

RT-PCR - wt vs TF mutant (indirect evidence; PMID 19527793). Strain SC5314. Condition: SD growth, 35.C. Genes negatively regulated (1):
MDR1

RT-PCR - wt vs TF mutant (indirect evidence; PMID 19527793). Strain SC5314. Condition: SD growth, 35.C, 0.5 mg/L 4-NQO during 1h. Genes negatively regulated (1):
MDR1
